# Cytoplasmic cysteine conjugate-beta lyase (gene CCBL1, UniProt A5D991, BMDBP00219)

Organism: Bos taurus
Type: enzyme
General function: Amino acid transport and metabolism

## Associated metabolites
Pyridoxal 5'-phosphate